TRPA1: innate immunity interactions
Curated in InnateDB. Organism: Homo sapiens.

- TRPA1 physically interacts with CYLD (physical interaction). anti tag coimmunoprecipitation, kidney cell line, PMID 16500080; coimmunoprecipitation, T cell, T-lymphocyte cell line, PMID 16500080